Pathway figure: TLR4 signaling pathway
Paper: Recognition of LPS by TLR4: Potential for Anti-Inflammatory Therapies. Reindert Nijland, et al. Mar Drugs. 2014 Jul;12(7):4260-4273. PMC4113827, F2
Automatic matches of the figure's words to Homo sapiens gene names (unchecked): CD14, TLR4, LBP, IRAK1, TRAF6, IRAK4

Caption: The TLR4 signaling pathway. When LPS is bound to the bacterial outer membrane or present in intact outer membrane vesicles, its toxic potential is not released, and as such, these molecules were termed “endotoxins”. As soon as LPS is released, this is changed. Free LPS is bound by LBP and transferred to CD14. MD-2 then binds the LPS and forms LPS-MD-2-TLR4 complexes. Dimerization of two of these complexes then occurs. Dimerization of TLR4 molecules leads to the recruitment of adapter molecules: MyD88, the TIR-domain containing adapter protein-inducing IFN-β (TRIF) and the TRIF-related adapter molecule (TRAM). A signaling cascade is initiated, which eventually leads to the degradation of the IKK complex, which frees the transcription factor, NF-κB. NF-κB then moves into the nucleus and starts transcription of pro-inflammatory cytokines, such as IL-6 and TNF-α. Via a different pathway, initiated by different adapter molecules, type I interferon genes are also transcribed, leading to the production of IFN-α/β.
